ARPC3: innate immunity interactions
Curated in InnateDB. Organism: Homo sapiens.

- Complex of 9 interactors (physical association). coimmunoprecipitation, myeloblast, promyelocytic leukemia cell line, PMID 21876773